1,2,3-tri-(9Z,12Z)-octadecadienoylglycerol (cpd40632) in ModelSEED biochemistry

formula C57H98O6, charge 0; SMILES CCCCC/C=C\C/C=C\CCCCCCCC(=O)OCC(COC(=O)CCCCCCC/C=C\C/C=C\CCCCC)OC(=O)CCCCCCC/C=C\C/C=C\CCCCC; InChIKey HBOQXIRUPVQLKX-BBWANDEASA-N

Synonyms: 1,2,3-Propanetriol trilinoleate; 1,2,3-Propenetriol tri(9,12-octadecadienoate); 1,2,3-tri-(9Z,12Z-octadecadienoyl)glycerol; Glyceryl trilinoleate; TAG(18:2/18:2/18:2); TAG(54:6); TG [18:2(omega-6)/18:2(omega-6)/18:2(omega-6)]; TG(18:2(9Z,12Z)/18:2(9Z,12Z)/18:2(9Z,12Z))

ChEBI 75844

Consumed in:
- H2O + 1,2,3-tri-(9Z,12Z)-octadecadienoylglycerol => H+ + Linoleate + 1,3-di-(9Z,12Z)-octadecadienoylglycerol (rxn50804)
- H2O + 1,2,3-tri-(9Z,12Z)-octadecadienoylglycerol => H+ + Linoleate + 2,3-di-(9Z,12Z)-octadecadienoyl-sn-glycerol (rxn50805)
- N-(30-hydroxytriacontanoyl)-sphing-4-enine + 1,2,3-tri-(9Z,12Z)-octadecadienoylglycerol <=> N-(30-(9Z,12Z-octadecadienoyloxy)-tricontanoyl)-sphing-4-enine + di-(9Z,12Z)-octadecadienoylglycerol (rxn53858)
- H2O + 1,2,3-tri-(9Z,12Z)-octadecadienoylglycerol <=> H+ + Linoleate + di-(9Z,12Z)-octadecadienoylglycerol (rxn54592)